Organism: Homo sapiens
Source: miRTarBase
Content: experimentally tested microRNA to target interactions; genes are those of the organism named

Repressed targets with strong evidence (2):
- ACADM (acyl-CoA dehydrogenase medium chain): Luciferase reporter assay, Western blotting, qRT-PCR (site AAAUUACUGUAGAAAUAUUGA); PMID 38336726
- RARB (retinoic acid receptor beta): qRT-PCR, Western blot; PMID 20309880

Weak evidence from CLASH, PMID 23622248 (1):
- NUCKS1 (nuclear casein kinase and cyclin dependent kinase substrate 1)

Weak evidence from HITS-CLIP, PMID 19536157 (5):
- IGFBP5 (insulin like growth factor binding protein 5)
- BMI1 (BMI1 proto-oncogene, polycomb ring finger)
- COMMD3-BMI1 (COMMD3-BMI1 readthrough)
- AP3B1 (adaptor related protein complex 3 subunit beta 1)
- LRIG2 (leucine rich repeats and immunoglobulin like domains 2)

Weak evidence from HITS-CLIP, PMID 23313552 (5):
DYRK2 AGMAT ACBD5 PTPN14 TNPO1

Weak evidence from HITS-CLIP, PMID 23824327 (7):
- ALDH1A2 (aldehyde dehydrogenase 1 family member A2)
- AR (androgen receptor)
- BID (BH3 interacting domain death agonist)
- CBS (cystathionine beta-synthase)
- CCN2 (cellular communication network factor 2)
- LPP (LIM domain containing preferred translocation partner in lipoma)
- WASF2 (WASP family member 2)

Weak evidence from HITS-CLIP, PMID 24906430 (1):
- VSNL1 (visinin like 1)

Weak evidence from HITS-CLIP, PMID 27418678 (1):
ZNF585A

Weak evidence from HITS-CLIP, PMID 28735896 (1):
- CMTM6 (CKLF like MARVEL transmembrane domain containing 6)

Weak evidence from PAR-CLIP, HITS-CLIP, PMID 21572407 (2):
- MRPS30 (mitochondrial ribosomal protein S30)
- NRIP1 (nuclear receptor interacting protein 1)

Weak evidence from PAR-CLIP, PMID 20371350 (6):
OBI1 RNF44 CCDC14 PABPC4L TUBB2A TM9SF3

Weak evidence from PAR-CLIP, PMID 21572407 (12):
- PPIF (peptidylprolyl isomerase F)
- RPS6KA5 (ribosomal protein S6 kinase A5)
- SH3GLB1 (SH3 domain containing GRB2 like, endophilin B1)
- HOXA9 (homeobox A9)
- CCT4 (chaperonin containing TCP1 subunit 4)
- TMEM117 (transmembrane protein 117)
- NFATC2IP (nuclear factor of activated T cells 2 interacting protein)
- RAB1A (RAB1A, member RAS oncogene family)
- USP46 (ubiquitin specific peptidase 46)
- PREPL (prolyl endopeptidase like)
- DROSHA (drosha ribonuclease III)
- HOXA10 (homeobox A10)

Weak evidence from PAR-CLIP, PMID 22012620 (15):
SUB1 ATP6V1C1 FRK PTAR1 AMOTL1 SULT1B1 ANP32E TBC1D15 UBE2E3 ERGIC2 EI24 CLCN3 ERBIN IPO7 AGO2

Weak evidence from PAR-CLIP, PMID 22100165 (1):
ABCG2

Weak evidence from PAR-CLIP, PMID 23446348 (8):
- UBE2D3 (ubiquitin conjugating enzyme E2 D3)
- RPS4X (ribosomal protein S4 X-linked)
- CCNT1 (cyclin T1)
- KLHL15 (kelch like family member 15)
- RSBN1 (round spermatid basic protein 1)
- PRKAA1 (protein kinase AMP-activated catalytic subunit alpha 1)
- MTRNR2L6 (MT-RNR2 like 6 (pseudogene))
- TENT4A (terminal nucleotidyltransferase 4A)

Weak evidence from PAR-CLIP, PMID 23592263 (9):
- ARL6IP1 (ARL6 interacting reticulophagy regulator 1)
- B2M (beta-2-microglobulin)
- CDC25A (cell division cycle 25A)
- MYC (MYC proto-oncogene, bHLH transcription factor)
- NUS1 (NUS1 dehydrodolichyl diphosphate synthase subunit)
- SH3BP5 (SH3 domain binding protein 5)
- YWHAG (tyrosine 3-monooxygenase/tryptophan 5-monooxygenase activation protein gamma)
- ZFX (zinc finger protein X-linked)
- ZNF431 (zinc finger protein 431)

Weak evidence from PAR-CLIP, PMID 24398324 (2):
- RBBP6 (RB binding protein 6, ubiquitin ligase)
- GRPEL2 (GrpE like 2, mitochondrial)

Weak evidence from PAR-CLIP, PMID 26701625 (6):
- CD302 (CD302 molecule)
- LY75 (lymphocyte antigen 75)
- LY75-CD302 (LY75-CD302 readthrough)
- MLX (MAX dimerization protein MLX)
- NACC1 (nucleus accumbens associated 1)
- TMEM68 (transmembrane protein 68)

Weak evidence from PAR-CLIP, PMID 27292025 (2):
CDK2AP1, RHNO1

microRNA: hsa-miR-16-2-3p
